Reaction: 7-Dehydrocholic acid (MNXM1092011) [side 1] + H(+) (MNXM1) [side 2] + ADP (MNXM40333) [side 2] + phosphate (MNXM9) [side 2] = 7-Dehydrocholic acid (MNXM1092011) [side 2] + ATP (MNXM3) [side 2] + H2O (WATER) [side 2]
Mass and charge balanced. Transport between compartments.
Compounds:
- 7-Dehydrocholic acid (MNXM1092011; biggM:7dhchol)
- H(+) (MNXM1; mnx:PROTON), H, charge 1, SMILES [H+]
- ADP (MNXM40333; chebi:456216), C10H12N5O10P2, charge -3, SMILES NC1=NC=NC2=C1N=CN2[C@@H]1O[C@H](COP(=O)([O-])OP(=O)([O-])[O-])[C@@H](O)[C@H]1O
- phosphate (MNXM9; chebi:43474), HO4P, charge -2, SMILES [H]OP(=O)([O-])[O-]
- ATP (MNXM3; chebi:30616), C10H12N5O13P3, charge -4, SMILES NC1=NC=NC2=C1N=CN2[C@@H]1O[C@H](COP(=O)([O-])OP(=O)([O-])OP(=O)([O-])[O-])[C@@H](O)[C@H]1O
- H2O (WATER; mnx:WATER), H2O, charge 0, SMILES [H]O[H]

The same reaction in each source database:
- BiGG: ADP C10H12N5O10P2 [cytosol] + H+ [cytosol] + Phosphate [cytosol] + 7-Dehydrocholic acid; 7-Oxodeoxycholic acid; 7oxo-3alpha,12alpha-Dihydroxy-5beta-cholan-24-oic acid [extracellular] = ATP C10H12N5O13P3 [cytosol] + H2O H2O [cytosol] + 7-Dehydrocholic acid; 7-Oxodeoxycholic acid; 7oxo-3alpha,12alpha-Dihydroxy-5beta-cholan-24-oic acid [cytosol]

Names: 7-Dehydrocholic acid ABC bile acid transporter

Source identifiers: BiGG 7DHCHOLabc
MetaNetX MNXR154126
